KRT6C: innate immunity interactions
Curated in InnateDB. Organism: Homo sapiens.

Complex of 103 interactors (physical association). anti bait coimmunoprecipitation, peripheral blood, PMID 22278372